Pathway: pentose phosphate pathway
Organism: Acidithiobacillus ferrooxidans (strain ATCC 23270 / DSM 14882 / CIP 104768 / NCIMB 8455) (Ferrobacillus ferrooxidans (strain ATCC 23270))

Class: Carbohydrate degradation

Sub-pathway: D-ribose 5-phosphate from D-ribulose 5-phosphate (non-oxidative stage)
Step 1 of 1: Ribose-5-phosphate isomerase A, gene rpiA (AFE_0629), UniProt B7J5S6, EC 5.3.1.6
  aldehydo-D-ribose 5-phosphate = D-ribulose 5-phosphate [RHEA:14657]
  Function: Catalyzes the reversible conversion of ribose-5-phosphate to ribulose 5-phosphate.
  Evidence for the pathway: by sequence model
